F igure  1.—
Guanine Nucleotide Pool Imbalance Impairs Multiple Steps of Protein Synthesis and Disrupts GCN4 Translational Control in Saccharomyces cerevisiae. Diego Iglesias-Gato, et al. Genetics. 2011 Jan;187(1):105-122. PMC3018310, F igure  1.—

Pathways of purine nucleotide biosynthesis in Saccharomyces cerevisiae. Cytosolic reactions are shown over a rectangle representing the plasmatic membrane. The de novo pathway to synthesize IMP from PRPP involves 10 enzymatic reactions that are catalyzed by the products of the ADE 1–10 genes. The gene products of ADE12 and ADE13 catalyzed the production of AMP from IMP, and the products of IMD2/3/4 and GUA1 the synthesis of GMP from IMP. The salvage pathway involves three reactions that produce IMP, GMP, and AMP directly from their nonphosphorylated precursors, and adenine is converted to hypoxanthine by the Aah1 enzyme. The reaction products are indicated in bold font: ADP, adenosine-5′-diphosphate; AMP, adenosine-5′-monophosphate; ATP, adenosine-5′-triphosphate; GDP, guanosine-5′-diphosphate; GMP, guanosine-5′-monophosphate; GTP, guanosine-5′-triphosphate; IMP, inosine-5′-monophosphate; PRPP, 5-phosphoribosyl-1-pyrophosphate; SAMP, S-adenosine-5′-monophosphate; XMP, xanthosine-5′-monophosphate. Genes indicated in italics encode the following enzymatic activities: ADE12, adenylosuccinate synthetase; ADE13, adenylosuccinate lyase; ADK1, AMP kinase; AMD1, AMP deaminase; APT1, adenine phosphoribosyltransferase; FCY2, purine cytosine permease; GUK1, GMP kinase; HPT1, hypoxanthine-guanine phosphoribosyltransferase; and IMD2, IMD3, and IMD4, IMP dehydrogenase. GUA1, GMP synthetase.

Possible Homo sapiens genes, matched automatically to the figure's text: MFAP1, WDTC1, NT5C2, IL2RG, EMP2, CD40LG, WAS, BRAP
